Protein MLP1 (MLP1, UniProt Q02455)

Organism: Saccharomyces cerevisiae S288C

Function
Involved together with the closely related MLP2 in the structural and functional organization of perinuclear chromatin. MLP1/MLP2 associate with the nuclear pore complex and form filamentous structures along the nuclear periphery. According to PubMed:11862215 some telomeres are tethered to the nuclear periphery through MLP1/MLP2, probably mediated by YKU70/YKU80 (HDF1/HDF2) heterodimer and show perinuclear location dependent silencing. According to PubMed:12490156 MLP1 and MLP2 are involved in telomere length regulation but not silencing or telomere anchoring. MLP1 also recognizes the 5'-splice site of pre-mRNAs and retains unspliced pre-mRNA in the nucleus without affecting splicing itself. - UniProt

Regulation
Transcription factor RLM1 activates (+) Protein MLP1
Protein MLP1 activates (+) RNA polymerase II-associated protein 1
Protein MLP1 activates (+) Regulatory protein SWI4